L-histidine biosynthesis in Methanoregula boonei (strain DSM 21154 / JCM 14090 / 6A8)

Class: Amino-acid biosynthesis

Sub-pathway: L-histidine from 5-phospho-alpha-D-ribose 1-diphosphate
Step 2 of 9: Phosphoribosyl-ATP pyrophosphatase, gene hisE (Mboo_2072), UniProt A7IA25, EC 3.6.1.31
  1-(5-phospho-beta-D-ribosyl)-ATP + H2O = 1-(5-phospho-beta-D-ribosyl)-5'-AMP + diphosphate + H(+) [RHEA:22828]
  Location: Cytoplasm
  Evidence for the pathway: by sequence model
Step 3 of 9: Phosphoribosyl-AMP cyclohydrolase, gene hisI (Mboo_1916), UniProt A7I9M0, EC 3.5.4.19
  1-(5-phospho-beta-D-ribosyl)-5'-AMP + H2O = 1-(5-phospho-beta-D-ribosyl)-5-[(5-phospho-beta-D-ribosylamino)methylideneamino]imidazole-4-carboxamide [RHEA:20049]
  Cofactors: Mg(2+), Zn(2+)
  Location: Cytoplasm
  Evidence for the pathway: by sequence model
Step 4 of 9: 1-(5-phosphoribosyl)-5-[(5-phosphoribosylamino)methylideneamino] imidazole-4-carboxamide isomerase, gene hisA (Mboo_1066), UniProt A7I773, EC 5.3.1.16
  1-(5-phospho-beta-D-ribosyl)-5-[(5-phospho-beta-D-ribosylamino)methylideneamino]imidazole-4-carboxamide = 5-[(5-phospho-1-deoxy-D-ribulos-1-ylimino)methylamino]-1-(5-phospho-beta-D-ribosyl)imidazole-4-carboxamide [RHEA:15469]
  Location: Cytoplasm
  Evidence for the pathway: by sequence model
Step 5 of 9: Imidazole glycerol phosphate synthase subunit HisF, gene hisF (Mboo_0659), UniProt A7I616, EC 4.3.2.10
  5-[(5-phospho-1-deoxy-D-ribulos-1-ylimino)methylamino]-1-(5-phospho-beta-D-ribosyl)imidazole-4-carboxamide + L-glutamine = D-erythro-1-(imidazol-4-yl)glycerol 3-phosphate + 5-amino-1-(5-phospho-beta-D-ribosyl)imidazole-4-carboxamide + L-glutamate + H(+) [RHEA:24793]
  Location: Cytoplasm
  Function: IGPS catalyzes the conversion of PRFAR and glutamine to IGP, AICAR and glutamate. The HisF subunit catalyzes the cyclization activity that produces IGP and AICAR from PRFAR using the ammonia provided by the HisH subunit.
  Evidence for the pathway: by sequence model
Step 6 of 9: Imidazoleglycerol-phosphate dehydratase, gene hisB (Mboo_1067), UniProt A7I774, EC 4.2.1.19
  D-erythro-1-(imidazol-4-yl)glycerol 3-phosphate = 3-(imidazol-4-yl)-2-oxopropyl phosphate + H2O [RHEA:11040]
  Location: Cytoplasm
  Evidence for the pathway: by sequence model
